Data on one enzyme class from the literature (BRENDA) (part 17 of 19)
Reaction: specific for a P1 residue that is hydrophobic, and P1' variable, but often Pro

Variants (continued):
- M36I (site-directed mutagenesis of wild-type V6 enzyme, non-active-site mutation, inhibitor binding structure analysis); Human immunodeficiency virus 1 [Clemente 2004]
- M46I (drug resistance with indinavir); Human immunodeficiency virus 1 [Beck 2002]
- M46I (site-directed mutagenesis of wild-type V6 enzyme, non-active-site mutation, the mutation leads to resistance against ritonavir, inhibitor binding structure analysis); Human immunodeficiency virus 1 [Clemente 2004]
- M46I/I54V/I84V (site-directed mutagenesis of wild-type V6 enzyme, non-active-site mutation, the mutation leads to resistance against ritonavir, inhibitor binding structure analysis); Human immunodeficiency virus 1 [Clemente 2004]
- M46I/I84V (site-directed mutagenesis of wild-type V6 enzyme, non-active-site mutation, the mutation leads to resistance against ritonavir, inhibitor binding structure analysis); Human immunodeficiency virus 1 [Clemente 2004]
- M46IL (the mutation is associated with decreased susceptibility to protease inhibitors atazanavir, nelfinavir, indinavir and lopinavir); Human immunodeficiency virus 1 [Rhee 2010]
- M46L (the kcat/Km ratio for the substrate KARVLAEAMS is 63% of that for the autoproteolysis resistant variant Q7K/L33I/L63I/C67A/C95A); Human immunodeficiency virus 1 [Mahalingam 1999]
- M46L (the mutant enzyme is resistant against inhibition by darunavir and saquinavir); Human immunodeficiency virus 1 [Lv 2017]
- N25D (the mutation completely eliminates the binding capability of the two peptides ARVLAEAM and NLAFPQGE as compared to the wild type enzyme); Human immunodeficiency virus 1 [Lv 2017]
- N83D (the mutation is associated with decreased susceptibility to protease inhibitor tipranavir); Human immunodeficiency virus 1 [Rhee 2010]
- N88D (drug resistance with nelfinavir); Human immunodeficiency virus 1 [Beck 2002]
- N88D (mutant of HIV-1 protease subtype B, kcat/Km is 1.4fold higher than wild-type value); Human immunodeficiency virus 1 [Coman 2008]
- N88D (mutant of HIV-1 protease subtype C, kcat/Km is 1.7fold lower than wild-type value); Human immunodeficiency virus 1 [Coman 2008]
- N88D (mutant with significantly increased stability with half-maximal activity at 3.1 mM urea compared to 1.8 M urea for the wild-type enzyme. The kcat/Km ratio for the substrate KARVLAEAMS is 39% of that for the autoproteolysis resistant variant Q7K/L33I/L63I/C67A/C95A); Human immunodeficiency virus 1 [Mahalingam 1999]
- N88D (non-active site region, nelfinavir resistent); Human immunodeficiency virus 1 [Bihani 2009]
- N88D/L90M (mutant of HIV-1 protease subtype B, kcat/Km is 1.6fold lower than wild-type value); Human immunodeficiency virus 1 [Coman 2008]
- N88D/L90M (mutant of HIV-1 protease subtype C, kcat/Km is 1.1fold higher than wild-type value); Human immunodeficiency virus 1 [Coman 2008]
- N88DS (the mutation is associated with decreased susceptibility to protease inhibitor nelfinavir); Human immunodeficiency virus 1 [Rhee 2010]
- N88S (in treated patients, K20M, D30N, G73S, I84V, and L90M, are more prevalent in subtype B, and K20T and N88S are more prevalent in subtype F1); Human immunodeficiency virus 1 [Dumans 2009]
- N88S (non-active site region, nelfinavir resistent); Human immunodeficiency virus 1 [Bihani 2009]
- N88S (the mutation is associated with decreased susceptibility to protease inhibitor indinavir); Human immunodeficiency virus 1 [Rhee 2010]
- PRS17 (the highly drug-resistant mutant enzyme shows enhanced binding to substrate analogues RVLrFEANle and Ace-TINlerNleQR); Human immunodeficiency virus 1 [Agniswamy 2019]
- PRS17-D25N (inactive); Human immunodeficiency virus 1 [Agniswamy 2019]
- PRV82A (the highly drug-resistant mutant enzyme shows enhanced binding to substrate analogues RVLrFEANle and Ace-TINlerNleQR); Human immunodeficiency virus 1 [Agniswamy 2019]
- Q7 (mutant enzyme has markedly enhanced stability over the wild-type enzyme); Human immunodeficiency virus 1 [Mildner 1994]
- Q7K (naturally occuring mutation); Human immunodeficiency virus 1 [Triki 2018]
- Q7K/D29N/L33I/L63I/C67A/C95A (920fold less active than with Q7K/L33I/L63I/C67A/C95A, poor catalytic activity arises both from the destabilization of the dimer as well as changes in the active site environment); Human immunodeficiency virus 1 [Louis 2003]
- Q7K/L331I/L631I (mutant enzyme is highly resistant to autolysis, while retaining the physical properties, specificity, and susceptibility to inhibition of the wild-type enzyme); Human immunodeficiency virus 1 [Mildner 1994, Szeltner 1996b]
- Q7K/L33I/L63I (autolysis-resistant mutant); Human immunodeficiency virus 1 [Xie 1999]
- Q7K/L33I/L63I/C67A/C95A (mutant enzyme with restricted autoproteolysis, self-degradation); Human immunodeficiency virus 1 [Mahalingam 1999, Ishima 2001, Louis 1999b]
- Q7K/L33I/L63I/C67A/C95A (mutations prevent autoproteolysis and cysteine thiol oxidation); Human immunodeficiency virus 1 [Adachi 2009]
- Q7K/L33I/L63I/C67A/C95A (reduced autoproteolysis and aggregation, mutations do not alter the inhibitor binding site and the mutant protein has kinetic parameters and stability indistinguishable from those of the unsubstituted enzyme); Human immunodeficiency virus 1 [Ghosh 2009]
- Q7K/L33I/L63I/C67A/C95A (site-directed mutagenesis, mutations lead to stabilization of the enzyme for kinetic and structural studies); Human immunodeficiency virus 1 [Tie 2004]
- Q7K/L33I/L63I/C67A/C95A (the kinetic parameters are nearly identical to those of the native enzyme. Half maximal activity at 1.9 M urea compared to 1.8 M for the wild-type enzyme); Human immunodeficiency virus 1 [Mahalingam 1999]
- Q7K/L33I/L63I/C67A/C95A (the mutations diminish the autoproteolysis and prevent cysteine-thiol oxidation of the HIV-1 protease); Human immunodeficiency virus 1 [Tie 2012]
- Q7K/L33I/L63I/C67A/I84A/C95A (site-directed mutagenesis, mutations Q7K, L33I, and L63I minimizes enzyme autoproteolysis, mutations C67A and C95A prevent cysteine thiol oxidation, the I84A mutation confers drug-resistance); Human immunodeficiency virus 1 [Tie 2005]
- Q7K/L33I/L63I/C67A/R87K/C95A (4600fold less active than with Q7K/L33I/L63I/C67A/C95A); Human immunodeficiency virus 1 [Louis 2003]
- Q7K/L33I/L63I/C67A/V82A/C95A (site-directed mutagenesis, mutations Q7K, L33I, and L63I minimizes enzyme autoproteolysis, mutations C67A and C95A prevent cysteine thiol oxidation, the V823A mutation confers drug-resistance); Human immunodeficiency virus 1 [Tie 2005]
- Q7K/T26A/L33I/L63I/C67A/C95A (mutant enzyme with restricted autoproteolysis, mutation T26A destabilizes the dimer, exhibits a monomer fold and is prone to aggregation); Human immunodeficiency virus 1 [Louis 2003]
- R10K (altered substrate specificity and catalytic rate compared to wild-type enzyme); Human immunodeficiency virus 1 [Ridky 1998]
- R87K (loss of specific interactions involving the side chain of Arg87 destabilizes the mutant enzyme by perturbing the inner C-terminal region that is sandwiched between the two beta-strands formed by the N-terminal residues in the mature protease); Human immunodeficiency virus 1 [Ishima 2001]
- R8K (significant difference in subsite selection compared to wild-type enzyme); Human immunodeficiency virus 1 [Ridky 1998]
- R8Q (half maximal activity at 1.3 M urea compared to 1.8 M for the wild-type enzyme. The kcat/Km ratio for the substrate KARVLAEAMS is 15% of that for the autoproteolysis resistant variant Q7K/L33I/L63I/C67A/C95A); Human immunodeficiency virus 1 [Mahalingam 1999]
- T26A (mutation increases the stability of the monomer fold, mutant still exhibits a high Kd value of more than 0.5 mM); Human immunodeficiency virus 1 [Ishima 2007]
- T74P (the mutation is associated with decreased susceptibility to protease inhibitors darunavir and tipranavir); Human immunodeficiency virus 1 [Rhee 2010]
- V32I (significant difference in subsite selection compared to wild-type enzyme); Human immunodeficiency virus 1 [Ridky 1998]
- V32I (site-directed mutagenesis of wild-type V6 enzyme, the mutation leads to resistance against ritonavir, inhibitor binding structure analysis); Human immunodeficiency virus 1 [Clemente 2004]
- V32I (site-directed mutagenesis, mutant enzyme structure modelling); Human immunodeficiency virus 1 [Triki 2018]
- V32I (the mutation is associated with decreased susceptibility to protease inhibitors atazanavir, darunavir, lopinavir and indinavir); Human immunodeficiency virus 1 [Rhee 2010]
- V32I (under drug pressure commonly selected mutant); Human immunodeficiency virus 1 [Bonini 2010]
- V32I/I47V/V82I (the mutations mimic the inhibitor binding site of HIV-2 protease and shows increased kcat values compared to the wild type enzyme); Human immunodeficiency virus 1 [Tie 2012]
- V32I/I47V/V82I (the three mutations do not significantly alter the interaction between inhibitor amprenavir and the enzyme); Human immunodeficiency virus 1 [Gerlits 2017]
- V32T (mutant exhibits wild-type preference for large hydrophobic residues, especially Phe, in the P1' substrate position); Human immunodeficiency virus 1 [Ridky 1998]
- V77I (in untreated patients, mutations L10V, K20R, and M36I are more frequent in subtype F1, while L63P, A71T, and V77I are more prevalent in subtype B); Human immunodeficiency virus 1 [Dumans 2009]
- V82A (drug resistance with ritonavir, saquinavir and indinavir); Human immunodeficiency virus 1 [Beck 2002]
- V82A (key residue mutation of drug resistance); Human immunodeficiency virus 1 [Hu 2010]
- V82A (mutation isolated in South African subtype C protease, no significant impact on proteolytic abilities. Decrease in binding abilities for inhibitors saquinavir, ritonavir, indinavir, and nelfinavir); Human immunodeficiency virus 1 [Mosebi 2008]
- V82A (site-directed mutagenesis of wild-type V6 enzyme, the mutation leads to resistance against ritonavir, inhibitor binding structure analysis); Human immunodeficiency virus 1 [Clemente 2004]
- V82A (site-directed mutagenesis, kinetic and structural studies); Human immunodeficiency virus 1 [Tie 2004]
- V82A (under drug pressure commonly selected mutant); Human immunodeficiency virus 1 [Bonini 2010]
- V82A (with VSQNYPIVQ the turnover-number of the mutant enzyme is 40% of that of the wild-type enzyme, with VSQNYPIVQ the KM-value of the mutant enzyme is 2.8fold higher than the Km-value of the wild-type enzyme); Human immunodeficiency virus 1 [Ermolieff 1998]
- V82A/L90M (confer strong resistence to ritonavir, but not to amprenavir); Human immunodeficiency virus 1 [Dirauf 2010]
- V82AFST (the mutation is associated with decreased susceptibility to protease inhibitor lopinavir); Human immunodeficiency virus 1 [Rhee 2010]
- V82E (with VSQNYPIVQ the turnover-number of the mutant enzyme is 60% of that of the wild-type enzyme, with VSQNYPIVQ the KM-value of the mutant enzyme is 6.9fold higher than the Km-value of the wild-type enzyme); Human immunodeficiency virus 1 [Ermolieff 1998]
- V82F (drug resistance with ritonavir and indinavir); Human immunodeficiency virus 1 [Beck 2002]
- V82F (mutation at the active site resulting in a conformational change of 79's loop region and displacement of inhibitor lopinavir from its proper binding site, changes lead to rotation of the side-chains of residues D25 and I50'. The conformation of the binding cavity is deformed asymmetrically and some interactions between protease and lopinavir are destroyed); Human immunodeficiency virus 1 [Liu 2009]
- V82F (reduced dimer stability relative to the autolysis resistant mutant Q7K/L33I/L631I at pH 7.0); Human immunodeficiency virus 1 [Xie 1999]
- V82F (the mutation is associated with decreased susceptibility to protease inhibitors atazanavir and nelfinavir); Human immunodeficiency virus 1 [Rhee 2010]
- V82F/I84V (mutation isolated in South African subtype C protease, no significant impact on proteolytic abilities. Decrease in binding abilities for inhibitors saquinavir, ritonavir, indinavir, and nelfinavir to levels significantly lower than that required for effective inhibition); Human immunodeficiency virus 1 [Mosebi 2008]
- V82F/I84V (reduced dimer stability relative to the autolysis resistant mutant Q7K/L33I/L631I at pH 7.0); Human immunodeficiency virus 1 [Xie 1999]
- V82F/I84V (the mutation leads to resistance to standard antiretroviral drugs); Human immunodeficiency virus 1 [Hallengaerd 2011]
- V82I (occuring in HIV-1 variant, (3R,3aS,6aR)-hexahydrofuro[2,3-b]furan-3-yl [(2S,3R)-3-hydroxy-4-[(7Z)-13-methoxy-1,1-dioxido-3,4,5,6,9,10-hexahydro-2H-11,1,2-benzoxathiazacyclotridecin-2-yl]-1-phenylbutan-2-yl]carbamate (GRL-216) prevented from blocking dimerization, HIV-1 resistence to (3R,3aS,6aR)-hexahydrofuro[2,3-b]furan-3-yl [(2S,3R)-3-hydroxy-4-[(7Z)-13-methoxy-1,1-dioxido-3,4,5,6,9,10-hexahydro-2H-11,1,2-benzoxathiazacyclotridecin-2-yl]-1-phenylbutan-2-yl]carbamate (GRL-216)); Human immunodeficiency virus 1 [Tojo 2010]
- V82L (HIV-1 pNL4-3 clones with a single V82L or I84V mutation are phenotypically resistant to A-790742 and ritonavir); Human immunodeficiency virus 1 [Dekhtyar 2008]
- V82L (mutation is present with increased frequency in isolates from children compared to isolates from adults infected with both subtypes B and F1); Human immunodeficiency virus 1 [Dumans 2009]
- V82LT (the mutation is associated with decreased susceptibility to protease inhibitor tipranavir); Human immunodeficiency virus 1 [Rhee 2010]
- V82S (drug resistance with ritonavir); Human immunodeficiency virus 1 [Beck 2002]
- V82S (similar to wild-type enzyme in stability towards urea denaturation. The kcat/Km ratio for the substrate KARVLAEAMS is 24% of that for the autoproteolysis resistant variant Q7K/L33I/L63I/C67A/C95A); Human immunodeficiency virus 1 [Mahalingam 1999]
- V82T (drug resistance with ritonavir and indinavir); Human immunodeficiency virus 1 [Beck 2002]
- V82T (the mutant enzyme is resistant against inhibition by darunavir); Human immunodeficiency virus 1 [Lv 2017]
- V82T/I84V (multi-drug-resistant variant); Human immunodeficiency virus 1 [Yu 2015]
- V82T/I84V (mutant exhibits wild-type preference for large hydrophobic residues, especially Phe, in the P1' substrate position); Human immunodeficiency virus 1 [Ridky 1998]
- V82T/I84V (reduced dimer stability relative to the autolysis resistant mutant Q7K/L33I/L631I at pH 7.0); Human immunodeficiency virus 1 [Xie 1999]

Subunits:
- autoprocessing of the mature protease from the precursor can either occur in two steps at pH values of 4 tp 6 or in a single step above pH 6. The mature protease forms a dimer through a four-stranded beta-sheet at the interface. Residues 1-4 of the mature protease from each subunit constitute the outer strands of the beta-sheet, and are essential for maintaining the stability of the free protease; Human immunodeficiency virus 1 [Louis 1999b]
- the HIV-1 protease dimer is in equilibrium with monomeric, disordered species which serves as the substrate for autolysis; Human immunodeficiency virus 1 [Mildner 1994]
- x * 10000, SDS-PAGE; Human immunodeficiency virus 1 [Kim 1994]
- dimer; Human immunodeficiency virus 1 [Vacca 1994, Specker 2006, Liu 2005, Liu 2006]
- dimer (the HIV-2 retropepsin must form a homodimer in order to create a functional active site, dimerization occurs before proteolytic cleavage); Human immunodeficiency virus 1 [Dunn 2004]
- dimer (the enzyme is active as homodimer); Human immunodeficiency virus 1 [Tie 2005]
- dimer (the mature enzyme folds into an enzymatically active stable dimer, both N-terminal and C-terminal beta-strands contribute to dimer stability); Human immunodeficiency virus 1 [Ishima 2001]
- homodimer; Human immunodeficiency virus 1 [Torbeev 2009, Adachi 2009, Lentini 2010, Palese 2017, Yu 2015]
- homodimer (crystal structure analysis); Human immunodeficiency virus 1 [Bihani 2009]

Molecular weight:
- 10000 Da (x * 10000, SDS-PAGE); Human immunodeficiency virus 1 [Kim 1994]
- 10870 Da (electrospray mass spectrometry, unmodified protease); Human immunodeficiency virus 1 [Davis 1996]

pH optimum:
- 3.5-6.5 (the enzyme is most active under weakly acidic conditions, when the cataltyic residues Asp25 and Asp25' share one proton, loss of this proton at neutral pH destabilizes the enzyme structure, molecular dynamics technique simulation of pH effecting the enzyme dynamics, overview); Human immunodeficiency virus 1 [Kovalskyy 2005]
- 4.7 (assay at); Human immunodeficiency virus 1 [Clemente 2004, Dunn 2004]
- 5 (assay at); Human immunodeficiency virus 1 [Tie 2005, Tie 2004, Liu 2005]
- 5.5 (assay at); Human immunodeficiency virus 1 [Specker 2006]
- 5.6 (assay at); Human immunodeficiency virus 1 [Bagossi 2005]

Temperature optimum:
- 25 °C (assay at); Human immunodeficiency virus 1 [Liu 2005]
- 37 °C (assay at); Human immunodeficiency virus 1 [Clemente 2004, Bagossi 2005]

pH stability:
- 3.4 (the Gibbs energy of stabilization is close to 10 kcal/mol at 25°C); Human immunodeficiency virus 1 [Todd 1998]
- 5 (greatest conformational stability at pH 5, wild-type enzyme and proteolysis-resistant mutant enzyme Q7K/L33I/L63I are are more stable at pH 5.0 than at pH 7.0, the mutant enzyme is slightly more stable than the wild-type enzyme); Human immunodeficiency virus 1 [Szeltner 1996b]
- 5 (the Gibbs energy of stabilization is 14.5 kcal/mol at 25°C); Human immunodeficiency virus 1 [Todd 1998]
- 7 (wild-type enzyme and proteolysis-resistant mutant enzyme Q7K/L33I/L63I are more stable at pH 5.0 than at pH 7.0, the mutant enzyme is slightly more stable than the wild-type enzyme); Human immunodeficiency virus 1 [Szeltner 1996b]

Thermal stability:
- complexation with acetyl-Thr-Ile-Nle-r-Nle-Gln-Arg-NH2 stabilizes dimers of wild-type enzyme and mutant enzyme D25N. The effect on their Tm is smaller for the mutant enzyme (6.2°C) than for wild-type enzyme (8.7°C). The Tm of mutant enzyme-darunavir complex increases by 3°C relative to free mutant enzyme, as compared with a 22°C increase for wild-type enzyme-darunavir complex; Human immunodeficiency virus 1 [Sayer 2008a]
- 60 °C (at pH 3.4 and a protease concentration of 0.05 mM (monomer) the midpoint of the heat denaturation transition is 59.5°C); Human immunodeficiency virus 1 [Todd 1998]
- 62 °C (at pH 3.7 the midpoint of the heat denaturation transition is 62°C); Human immunodeficiency virus 1 [Todd 1998]
- 66 °C (at pH 4 the midpoint of the heat denaturation transition is 62°C); Human immunodeficiency virus 1 [Todd 1998]

Stability:
- 1.8 M urea, 50% loss of activity of wild-type enzyme and mutant enzyme C67A/C95A; Human immunodeficiency virus 1 [Vance 1997]
- glutathiolation at Cys67 markedly stabilizes the enzyme activity presumably by reducing autoproteolysis; Human immunodeficiency virus 1 [Davis 1996]
- observed enzyme mutations of HIV-1 protease, either naturally occuring or induced by drug therapy, are found in regions that are not structurally designed to withstand unfolding. These mutations are especially likely to occur in the flap region, a part of the protein which is not essential for stability of the protein, but does contribute significantly to the stability of the protease-drug complexes; Human immunodeficiency virus 1 [Wallqvist 1998]
- the open structure of a multi-drug-resistant HIV-1 protease is stabilized by crystal packing contacts; Human immunodeficiency virus 1 [Layten 2006]
- wild-type enzyme and proteolysis-resistant mutant enzyme Q7K/L33I/L63I are stabilized at higher ionic strength, 1.0 M NaCl; Human immunodeficiency virus 1 [Szeltner 1996b]

Enzyme: EC 3.4.23.16: HIV-1 retropepsin.

References:
[Vacca 1994] Vacca, J.P. Design of tight-binding inhibitors (1994), Methods Enzymol., 241, 311-334.
[Kim 1994] Kim, D.H.; Lee, J.; Sung, Y.C.; Choi, K.Y. Expression and purification of HIV-1 protease utilizing a maltose binding protein (1994), Mol. Cells, 4, 79-84.
[Mildner 1994] Mildner, A.M.; Rothrock, D.J.; Leone, J.W.; Bannow, C.A.; Lull, J.M.; Reardon, I.M.; Sarcich, J.L.; Howe, W.J.; Tomich, C.S.C.; Smith, C.W.; Heinrikson, R.L.; Tomasselli, A.G. The HIV-1 protease as enzyme and substrate: mutagenesis of autolysis sites and generation of a stable mutant with retained kinetic properties (1994), Biochemistry, 33, 9405-9413.
[Beck 2002] Beck, Z.Q.; Morris, G.M.; Elder, J.H. Defining HIV-1 protease substrate selectivity (2002), Curr. Drug Targets Infect. Disord., 2, 37-50.
[Ridky 1998] Ridky, T.W.; Kikonyogo, A.; Leis, J.; Gulnik, S.; Copeland, T.; Erickson, J.; Wlodawer, A.; Kurinov, I.; Harrison, R.W.; Weber, I.T. Drug-resistant HIV-1 proteases identify enzyme residues important for substrate selection and catalytic rate (1998), Biochemistry, 37, 13835-13845.
[Davis 1996] Davis, D.A.; Dorsey, K.; Wingfield, P.T.; Stahl, S.J.; Kaufman, J.; Fales, H.M.; Levine, R.L. Regulation of HIV-1 protease activity through cysteine modification (1996), Biochemistry, 35, 2482-2488.
[Todd 1998] Todd, M.J.; Semo, N.; Freire, E. The structural stability of the HIV-1 protease (1998), J. Mol. Biol., 283, 475-488.
[Ermolieff 1998] Ermolieff, J.; Lin, X.; Tang, J. The effect of substrates on the kinetics and the in vivo threshold activity of mutant HIV-1 proteases (1998), Adv. Exp. Med. Biol., 436, 47-51.
[Mahalingam 1999] Mahalingam, B.; Louis, J.M.; Reed, C.C.; Adomat, J.M.; Krouse, J.; Wang, Y.F.; Harrison, R.W.; Weber, I.T. Structural and kinetic analysis of drug resistant mutants of HIV-1 protease (1999), Eur. J. Biochem., 263, 238-245.
[Szeltner 1996b] Szeltner, Z.; Polgar, L. Conformational stability and catalytic activity of HIV-1 protease are both enhanced at high salt concentration (1996), J. Biol. Chem., 271, 5458-5463.
[Vance 1997] Vance, J.E.; LeBlanc, D.A.; Wingfield, P.; London, R.E. Conformational selectivity of HIV-1 protease cleavage of X-Pro peptide bonds and its implications (1997), J. Biol. Chem., 272, 15603-15606.
[Ishima 2001] Ishima, R.; Ghirlando, R.; Tozser, J.; Gronenborn, A.M.; Torchia, D.A.; Louis, J.M. Folded monomer of HIV-1 protease (2001), J. Biol. Chem., 276, 49110-49116.
[Louis 2003] Louis, J.M.; Ishima, R.; Nesheiwat, I.; Pannell, L.K.; Lynch, S.M.; Torchia, D.A.; Gronenborn, A.M. Revisiting monomeric HIV-1 protease. Characterization and redesign for improved properties (2003), J. Biol. Chem., 278, 6085-6092.
[Louis 1999b] Louis, J.M.; Clore, G.M.; Gronenborn, A.M. Autoprocessing of HIV-1 protease is tightly coupled to protein folding (1999), Nat. Struct. Biol., 6, 868-875.
[Wallqvist 1998] Wallqvist, A.; Smythers, G.W.; Covell, D.G. A cooperative folding unit in HIV-1 protease. Implications for protein stability and occurrence of drug-induced mutations (1998), Protein Eng., 11, 999-1005.
[Xie 1999] Xie, D.; Gulnik, S.; Gustchina, E.; Yu, B.; Shao, W.; Qoronfleh, W.; Nathan, A.; Erickson, J.W. Drug resistance mutations can effect dimer stability of HIV-1 protease at neutral pH (1999), Protein Sci., 8, 1702-1707.
[Clemente 2004] Clemente, J.C.; Moose, R.E.; Hemrajani, R.; Whitford, L.R.; Govindasamy, L.; Reutzel, R.; McKenna, R.; Agbandje-McKenna, M.; Goodenow, M.M.; Dunn, B.M. Comparing the accumulation of active- and nonactive-site mutations in the HIV-1 protease (2004), Biochemistry, 43, 12141-12151.
[Specker 2006] Specker, E.; Boettcher, J.; Brass, S.; Heine, A.; Lilie, H.; Schoop, A.; Mueller, G.; Griebenow, N.; Klebe, G. Unexpected novel binding mode of pyrrolidine-based aspartyl protease inhibitors: design, synthesis and crystal structure in complex with HIV protease (2006), ChemMedChem, 1, 106-117.
[Tie 2005] Tie, Y.; Boross, P.I.; Wang, Y.F.; Gaddis, L.; Liu, F.; Chen, X.; Tozser, J.; Harrison, R.W.; Weber, I.T. Molecular basis for substrate recognition and drug resistance from 1.1 to 1.6 angstroms resolution crystal structures of HIV-1 protease mutants with substrate analogs (2005), FEBS J., 272, 5265-5277.
[Dunn 2004] Dunn, B.M. Human immunodeficiency virus 2 retropepsin (2004), Handbook of Proteolytic Enzymes (Barrett, A. J. ; Rowlings, N. D. ; Woessner, J. F. , eds. ), 1, 154-157.
[Tie 2004] Tie, Y.; Boross, P.I.; Wang, Y.F.; Gaddis, L.; Hussain, A.K.; Leshchenko, S.; Ghosh, A.K.; Louis, J.M.; Harrison, R.W.; Weber, I.T. High resolution crystal structures of HIV-1 protease with a potent non-peptide inhibitor (UIC-94017) active against multi-drug-resistant clinical strains (2004), J. Mol. Biol., 338, 341-352.
[Liu 2005] Liu, F.; Boross, P.I.; Wang, Y.F.; Tozser, J.; Louis, J.M.; Harrison, R.W.; Weber, I.T. Kinetic, stability, and structural changes in high-resolution crystal structures of HIV-1 protease with drug-resistant mutations L24I, I50V, and G73S (2005), J. Mol. Biol., 354, 789-800.
[Liu 2006] Liu, F.; Kovalevsky, A.Y.; Louis, J.M.; Boross, P.I.; Wang, Y.F.; Harrison, R.W.; Weber, I.T. Mechanism of drug resistance revealed by the crystal structure of the unliganded HIV-1 protease with F53L mutation (2006), J. Mol. Biol., 358, 1191-1199.
[Bagossi 2005] Bagossi, P.; Sperka, T.; Feher, A.; Kadas, J.; Zahuczky, G.; Miklossy, G.; Boross, P.; Toezser, J. Amino acid preferences for a critical substrate binding subsite of retroviral proteases in type 1 cleavage sites (2005), J. Virol., 79, 4213-4218.
[Kovalskyy 2005] Kovalskyy, D.; Dubyna, V.; Mark, A.E.; Kornelyuk, A. A molecular dynamics study of the structural stability of HIV-1 protease under physiological conditions: the role of Na+ ions in stabilizing the active site (2005), Proteins, 58, 450-458.
[Coman 2008] Coman, R.M.; Robbins, A.H.; Fernandez, M.A.; Gilliland, C.T.; Sochet, A.A.; Goodenow, M.M.; McKenna, R.; Dunn, B.M. The contribution of naturally occurring polymorphisms in altering the biochemical and structural characteristics of HIV-1 subtype C protease (2008), Biochemistry, 47, 731-743.
[Layten 2006] Layten, M.; Hornak, V.; Simmerling, C. The open structure of a multi-drug-resistant HIV-1 protease is stabilized by crystal packing contacts (2006), J. Am. Chem. Soc., 128, 13360-13361.
[Ishima 2007] Ishima, R.; Torchia, D.A.; Louis, J.M. Mutational and structural studies aimed at characterizing the monomer of HIV-1 protease and its precursor (2007), J. Biol. Chem., 282, 17190-17199.
[Sayer 2008a] Sayer, J.M.; Liu, F.; Ishima, R.; Weber, I.T.; Louis, J.M. Effect of the active-site D25N mutation on the structure, stability and ligand binding of the mature HIV-1 protease (2008), J. Biol. Chem., 283, 13459-13470.
[Dekhtyar 2008] Dekhtyar, T.; Ng, T.I.; Lu, L.; Masse, S.; DeGoey, D.A.; Flosi, W.J.; Grampovnik, D.J.; Klein, L.L.; Kempf, D.J.; Molla, A. Characterization of a novel human immunodeficiency virus type 1 protease inhibitor, A-790742 (2008), Antimicrob. Agents Chemother., 52, 1337-1344.
[Dumans 2009] Dumans, A.T.; Barreto, C.C.; Santos, A.F.; Arruda, M.; Sousa, T.M.; Machado, E.S.; Sabino, E.C.; Brindeiro, R.M.; Tanuri, A.; Duarte, A.J.; Soares, M.A. Distinct resistance mutation and polymorphism acquisition in HIV-1 protease of subtypes B and F1 from children and adult patients under virological failure (2009), Infect. Genet. Evol., 9, 62-70.
[Liu 2009] Liu, X.; Xiu, Z.; Hao, C. Drug-resistant molecular mechanism of CRF01_AE HIV-1 protease due to V82F mutation (2009), J. Comput. Aided Mol. Des., 23, 261-272.
[Mosebi 2008] Mosebi, S.; Morris, L.; Dirr, H.W.; Sayed, Y. Active-site mutations in the South african human immunodeficiency virus type 1 subtype C protease have a significant impact on clinical inhibitor binding: kinetic and thermodynamic study (2008), J. Virol., 82, 11476-11479.
[Tojo 2010] Tojo, Y.; Koh, Y.; Amano, M.; Aoki, M.; Das, D.; Ghosh, A.K.; Mitsuya, H. Novel Protease Inhibitors (PIs) Containing Macrocyclic Components and 3(R),3a(S),6a(R)-bis-Tetrahydrofuranylurethane (bis-THF) That Are Potent Against Multi-PI-Resistant HIV-1 Variants In Vitro (2010), Antimicrob. Agents Chemother., 54, 3460-3470.
[Bihani 2009] Bihani, S.C.; Das, A.; Prashar, V.; Ferrer, J.L.; Hosur, M.V. Resistance mechanism revealed by crystal structures of unliganded nelfinavir-resistant HIV-1 protease non-active site mutants N88D and N88S (2009), Biochem. Biophys. Res. Commun., 389, 295-300.
[Hu 2010] Hu, G.D.; Zhu, T.; Zhang, S.L.; Wang, D.; Zhang, Q.G. Some insights into mechanism for binding and drug resistance of wild type and I50V V82A and I84V mutations in HIV-1 protease with GRL-98065 inhibitor from molecular dynamic simulations (2010), Eur. J. Med. Chem., 45, 227-235.
[Torbeev 2009] Torbeev, V.Y.; Raghuraman, H.; Mandal, K.; Senapati, S.; Perozo, E.; Kent, S.B. Dynamics of "flap" structures in three HIV-1 protease/inhibitor complexes probed by total chemical synthesis and pulse-EPR spectroscopy (2009), J. Am. Chem. Soc., 131, 884-885.
[Ghosh 2009] Ghosh, A.K.; Leshchenko-Yashchuk, S.; Anderson, D.D.; Baldridge, A.; Noetzel, M.; Miller, H.B.; Tie, Y.; Wang, Y.F.; Koh, Y.; Weber, I.T.; Mitsuya, H. Design of HIV-1 protease inhibitors with pyrrolidinones and oxazolidinones as novel P1-ligands to enhance backbone-binding interactions with protease: synthesis, biological evaluation, and protein-ligand X-ray studies (2009), J. Med. Chem., 52, 3902-3914.
[Bonini 2010] Bonini, C.; Chiummiento, L.; De Bonis, M.; Di Blasio, N.; Funicello, M.; Lupattelli, P.; Pandolfo, R.; Tramutola, F.; Berti, F. Synthesis of new thienyl ring containing HIV-1 protease inhibitors: promising preliminary pharmacological evaluation against recombinant HIV-1 proteases (2010), J. Med. Chem., 53, 1451-1457.
[Dirauf 2010] Dirauf, P.; Meiselbach, H.; Sticht, H. Effects of the V82A and I54V mutations on the dynamics and ligand binding properties of HIV-1 protease (2010), J. Mol. Model., 16, 1577-1583.
[Adachi 2009] Adachi, M.; Ohhara, T.; Kurihara, K.; Tamada, T.; Honjo, E.; Okazaki, N.; Arai, S.; Shoyama, Y.; Kimura, K.; Matsumura, H.; Sugiyama, S.; Adachi, H.; Takano, K.; Mori, Y.; Hidaka, K.; Kimura, T.; Hayashi, Y.; Kiso, Y.; Kuroki, R. Structure of HIV-1 protease in complex with potent inhibitor KNI-272 determined by high-resolution X-ray and neutron crystallography (2009), Proc. Natl. Acad. Sci. USA, 106, 4641-4646.
[Rhee 2010] Rhee, S.Y.; Taylor, J.; Fessel, W.J.; Kaufman, D.; Towner, W.; Troia, P.; Ruane, P.; Hellinger, J.; Shirvani, V.; Zolopa, A.; Shafer, R.W. HIV-1 protease mutations and protease inhibitor cross-resistance (2010), Antimicrob. Agents Chemother., 54, 4253-4261.
[Lentini 2010] Lentini, A.; Tabolacci, C.; Melino, S.; Provenzano, B.; Beninati, S. Post-translational modification of glutamine and lysine residues of HIV-1 aspartyl protease by transglutaminase increases its catalytic activity (2010), Biochem. Biophys. Res. Commun., 393, 546-550.
[Tie 2012] Tie, Y.; Wang, Y.F.; Boross, P.I.; Chiu, T.Y.; Ghosh, A.K.; Tozser, J.; Louis, J.M.; Harrison, R.W.; Weber, I.T. Critical differences in HIV-1 and HIV-2 protease specificity for clinical inhibitors (2012), Protein Sci., 21, 339-350.
[Hallengaerd 2011] Hallengaerd, D.; Haller, B.K.; Petersson, S.; Boberg, A.; Maltais, A.K.; Isaguliants, M.; Wahren, B.; Brave, A. Increased expression and immunogenicity of HIV-1 protease following inactivation of the enzymatic activity (2011), Vaccine, 29, 839-848.
[Agniswamy 2019] Agniswamy, J.; Kneller, D.W.; Brothers, R.; Wang, Y.F.; Harrison, R.W.; Weber, I.T. Highly drug-resistant HIV-1 protease mutant PRS17 shows enhanced binding to substrate analogues (2019), ACS Omega, 4, 8707-8719 .
[Palese 2017] Palese, L.L. Conformations of the HIV-1 protease A crystal structure data set analysis (2017), Biochim. Biophys. Acta, 1865, 1416-1422 .
[Gerlits 2017] Gerlits, O.; Keen, D.A.; Blakeley, M.P.; Louis, J.M.; Weber, I.T.; Kovalevsky, A. Room temperature neutron crystallography of drug resistant HIV-1 protease uncovers limitations of X-ray structural analysis at 100 K (2017), J. Med. Chem., 60, 2018-2025 .
[Lv 2017] Lv, Y.; Li, J.; Fang, J.; Jiao, X.; Yan, L.; Shan, B. Systematic profiling of substrate binding response to multidrug-resistant mutations in HIV-1 protease Implication for combating drug resistance (2017), J. Mol. Graph. Model., 74, 83-88 .
[Yu 2015] Yu, Y.; Wang, J.; Shao, Q.; Shi, J.; Zhu, W. Effects of drug-resistant mutations on the dynamic properties of HIV-1 protease and inhibition by amprenavir and darunavir (2015), Sci. Rep., 5, 10517 .
[Triki 2018] Triki, D.; Billot, T.; Visseaux, B.; Descamps, D.; Flatters, D.; Camproux, A.C.; Regad, L. Exploration of the effect of sequence variations located inside the binding pocket of HIV-1 and HIV-2 proteases (2018), Sci. Rep., 8, 5789 .